# TnrA regulon

Organism: Geobacillus kaustophilus HTA426
Source: RegPrecise 3
Regulator type: Transcription factor
Regulation mode: repressor (activator)
Size: 32 genes in 10 operons
Method: comparative genomics reconstruction; positions are relative to the first gene's start codon

Regulated operons:
- ilvD. Site: TGTAAGAAATTATGACG at -177 (score 4.9). Genes: ilvD (GK2046): Dihydroxy-acid dehydratase (EC 4.2.1.9).
- nasD-nasE-nasC. Sites: TGTGATAAAAAGTTACA at -286 (score 4.6); TGTTATATAAACTGACA at -202 (score 5.2). Genes: nasD (GK1868): Nitrite reductase [NAD(P)H] large subunit (EC 1.7.1.4); nasE (GK1867): Nitrite reductase [NAD(P)H] small subunit (EC 1.7.1.4); nasC (GK1866): Assimilatory nitrate reductase large subunit (EC:1.7.99.4).
- nrgA-GK1453-dpo3. Sites: TGTTAAGAAATTTAACA at -124 (score 4.4); TGTTATATATTATGACA at -48 (score 5.4). Genes: nrgA (GK1452): Ammonium transporter; GK1453: Predicted nucleotidyltransferase DUF294 family; dpo3 (GK1454): DNA polymerase III, epsilon subunit.
- dppE-oppB-oppC-oppD-oppF. Sites: TGTCAAAATTATTAACA at -423 (score 4.4); TTTCAAATATACTAACA at -173 (score 4.2). Genes: dppE (GK0811): Oligopeptide ABC transporter (oligopeptide-binding protein); oppB (GK0812): Oligopeptide ABC transporter (permease); oppC (GK0813): Oligopeptide ABC transporter (permease); oppD (GK0814): Oligopeptide ABC transporter (ATP-binding protein); oppF (GK0815): Oligopeptide ABC transporter (ATP-binding protein).
- yqzL-recO. Site: GGTTAGAAAATTTTACG at -100 (score 4.2). Genes: yqzL (GK2487): Hypothetical protein; recO (GK2486): DNA recombination and repair protein RecO.
- tnrA. Sites: TGTTAATTTTATTTACA at -86 (score 3.9); CGTTAGAAAATATAACG at -33 (score 4.6). Genes: tnrA (GK1860): Transcriptional regulator of nitrogen assimilation, MerR family.
- urtA-urtB-urtC-utrD-urtE-ureA-ureB-ureC-ureE-ureF-ureG-ureD-ureH. Sites: TGATAATAAATATAACA at -224 (score 4.3); TGTAATAAAATGTGACA at -201 (score 5.2). Genes: urtA (GK1937): Urea ABC transporter, urea binding protein; urtB (GK1936): Urea ABC transporter, permease protein UrtB; urtC (GK1935): Urea ABC transporter, permease protein UrtC; utrD (GK1934): Urea ABC transporter, ATPase protein UrtD; urtE (GK1933): Urea ABC transporter, ATPase protein UrtE; ureA (GK1932): Urease gamma subunit (EC 3.5.1.5); ureB (GK1931): Urease beta subunit (EC 3.5.1.5); ureC (GK1930): Urease alpha subunit (EC 3.5.1.5); ureE (GK1929): Urease accessory protein UreE; ureF (GK1928): Urease accessory protein UreF; ureG (GK1927): Urease accessory protein UreG; ureD (GK1926): Urease accessory protein UreD; ureH (GK1925): Urease accessory protein ureH.
- GK1861-ykzB. Sites: CGTTATATTTTCTAACG at -176 (score 4.6); TGTAAATAAAATTAACA at -123 (score 3.9). Genes: GK1861: Hypothetical protein; ykzB (GK1862): Hypothetical protein.
- yclF. Site: TGAATTATTATATTAAA at -44 (score 3.5). Genes: yclF (GK2020): Di-tripeptide-proton ABC symporter.
- glnA2. Site: TGTGAGGTAATGTGACA at -16 (score 4.9). Genes: glnA2 (GK1637): Glutamine synthetase type I (EC 6.3.1.2).

Biological process: Nitrogen assimilation
Effector: NrgB, ammonium uptake protein; NrgA, ammonium uptake protein; Feedback-inhibited GlnA, glutamine synthetase
Regulator family: MerR
Regulator locus tag: GK1860
Regulog: TnrA - Bacillales
